# Il23a
Organism: Mus musculus
Protein name: Interleukin-23 subunit alpha

Receptors in cell-cell communication lists:
Il12rb1 (Interleukin-12 receptor subunit beta-1): listed by Baccin 2020, Cain 2020, CellTalkDB, ConnectomeDB2025, NicheNet v1, OmniPath ligrecextra, Skelly 2018, Yuzwa 2016; inferred from the human pair; stimulation; Interleukin; secreted ligand; curators' verdict: not expressed; PMID 27193299, 11114383, 12023369, 12671732, 18988627, 23331499
Il23r (Interleukin-23 receptor): listed by Baccin 2020, Cain 2020, CellTalkDB, ConnectomeDB2025, NicheNet v1, Skelly 2018, Yuzwa 2016; inferred from the human pair; Interleukin; secreted ligand; curators' verdict: not expressed; PMID 27193299, 12023369, 29287995
Il12rb2 (Interleukin-12 receptor subunit beta-2): listed by LIANA mouse consensus, OmniPath ligrecextra; PMID 32196115
Esr2 (Estrogen receptor beta): listed by NicheNet v1; predicted
G5E8U4: listed by OmniPath ligrecextra; stimulation; PMID 12023369, 33606986, 38287195, 29287995, 23331499
Gp6 (Platelet glycoprotein VI): listed by LIANA mouse consensus